TMA7: innate immunity interactions
Curated in InnateDB. Organism: Homo sapiens.

APP physically associates with TMA7 (CCDC72) (physical association). protein array, PMID 21832049